Causal activity model. Organism: Danio rerio.

1. activity of acd [PMID 35667242]
   is causally upstream of or within determination of adult lifespan [PMID 35667242]
Other statements:
- acd
- determination of adult lifespan
- molecular_function

Gene products: acd

Model: Aging enabled by acd Drer